GDPD2 in regulation of cell-matrix adhesion via uPAR (Human)
GO-CAM causal activity model. Organism: Homo sapiens.
Based on PMID: 28849762 fig 7C.

Activities in causal order:
1. GPI anchor phospholipase C activity, enabled by GDPD2 [direct assay: PMID 28849762]
   input: PLAUR [PMID 28849762]
   occurs in: plasma membrane [PMID 28849762]
   part of: negative regulation of cell-matrix adhesion [PMID 28849762]
   directly negatively regulates (-) step 2 (PLAUR cell-matrix adhesion mediator activity) [direct assay: PMID 28849762]

2. cell-matrix adhesion mediator activity, enabled by PLAUR [direct assay: PMID 17548516, PMID 28849762]
   input: VTN [PMID 17548516, PMID 28849762]
   occurs in: plasma membrane [PMID 28849762]
   part of: cell-matrix adhesion [PMID 17548516, PMID 28849762]
   directly positively regulates (+) step 3 (VTN cell-matrix adhesion mediator activity) [direct assay: PMID 17548516, PMID 28849762]

3. cell-matrix adhesion mediator activity, enabled by VTN [direct assay: PMID 28849762]
   occurs in: extracellular matrix [PMID 28849762]
   part of: cell-matrix adhesion [PMID 28849762]

Gene products: GDPD2, PLAUR, VTN